Organism: Thauera linaloolentis (strain DSM 12138 / JCM 21573 / CCUG 41526 / CIP 105981 / IAM 15112 / NBRC 102519 / 47Lol)

Member: Linalool isomerase, gene lis, UniProt N6Z5E2, EC 5.4.4.8
  linalool => (2E)-geraniol [RHEA:54656] PMID:26979141
  Location: Cell inner membrane; Multi-pass membrane protein
  Function: Involved in linalool degradation. Catalyzes the reversible isomerization of linalool to geraniol. Does not show stereospecificity towards linalool isomers and acts equally well on both (R) and (S)-linalool. Cannot use the monoterpenoids citronellol and nerol as substrates.
  Evidence for the pathway: experimental (PMID:26979141)

Pathway: monoterpene degradation (terpene metabolism) in Thauera linaloolentis (strain DSM 12138 / JCM 21573 / CCUG 41526 / CIP 105981 / IAM 15112 / NBRC 102519 / 47Lol).
